Complex: High-throughput cluster 291
Organism: Saccharomyces cerevisiae S288C
Source: YHTP2008, clusters from affinity purification and mass spectrometry

Subunits:
- CSM3
- TOF1

Related known complex: Tof1p-Mrc1p-Csm3p complex